cyanidin 3-O-glucoside-7-O-(6-O-(4-O-(glucosyl)-oxybenzoyl)-glucoside) (cpd32691) in ModelSEED biochemistry

formula C40H44O23, charge 0, mass 892.774; SMILES O=C(OC[C@H]1O[C@@H]([O+]=c2cc3oc(-c4ccc(O)c(O)c4)c(O[C@@H]4O[C@H](CO)[C@@H](O)[C@H](O)[C@H]4O)cc-3c([O-])c2)[C@H](O)[C@@H](O)[C@@H]1O)c1ccc(O[C@@H]2O[C@H](CO)[C@@H](O)[C@H](O)[C@H]2O)cc1; InChIKey LDIXBGSLVBJRGV-WCEUWYDISA-N

MetaCyc CPD-16603

Formed in:
- 1-O-4-hydroxybenzoyl-beta-D-glucose + cyanidin 3-O-glucoside-7-O-(6-O-(p-hydroxybenzoyl)-glucoside) <=> 4-Hydroxybenzoate + cyanidin 3-O-glucoside-7-O-(6-O-(4-O-(glucosyl)-oxybenzoyl)-glucoside) (rxn44477)
Consumed in:
- cyanidin 3-O-glucoside-7-O-(6-O-(4-O-(glucosyl)-oxybenzoyl)-glucoside) + 1-O-4-hydroxybenzoyl-beta-D-glucose <=> D-Glucose + H+ + cyanidin 3-O-glucoside-7-O-(6-O-(4-O-(6-O-(p-hydroxybenzoyl)-glucosyl)-oxybenzoyl)-glucoside) (rxn40596)